OR8I2 (olfactory receptor, family 8, subfamily I, member 2)
Signalling relations curated in SPIKE. Organism: Homo sapiens.

Member of: Olfactory receptors-F8 (family)